RHEA:56096: [protein]-C-terminal Gly-Gly + ATP + H(+) = [protein]-C-terminal Gly-Gly-AMP + diphosphate

Participants:
- [protein]-C-terminal Gly-Gly: GENERIC:14379; reactive part C-terminal Gly-Gly residue (CHEBI:90778)
- ATP [ATP(4−)]: CHEBI:30616; formula C10H12N5O13P3, charge -4; SMILES Nc1ncnc2c1ncn2[C@@H]1O[C@H](COP(=O)([O-])OP(=O)([O-])OP(=O)([O-])[O-])[C@@H](O)[C@H]1O
- H(+) [hydron]: CHEBI:15378; formula H, charge 1; SMILES [H+]
- [protein]-C-terminal Gly-Gly-AMP: GENERIC:14382; reactive part C-terminal Gly-Gly-AMP (CHEBI:90618)
- diphosphate [diphosphate(3−)]: CHEBI:33019; formula HO7P2, charge -3; SMILES O=P([O-])([O-])OP(=O)([O-])O
Reaction SMILES (left to right): *NCC(=O)NCC(=O)[O-].NC1=NC=NC2=C1N=CN2[C@@H]1O[C@H](COP(=O)([O-])OP(=O)([O-])OP(=O)([O-])[O-])[C@@H](O)[C@H]1O.[H+]>>*NCC(=O)NCC(=O)OP(=O)([O-])OC[C@H]1O[C@@H](N2C=NC3=C2N=CN=C3N)[C@H](O)[C@@H]1O.O=P([O-])([O-])OP(=O)([O-])O
Status: approved, chemically balanced.
General form of 4 reaction(s):
- [ThiS sulfur-carrier protein]-C-terminal Gly-Gly + ATP + H(+) = [ThiS sulfur-carrier protein]-C-terminal Gly-Gly-AMP + diphosphate (RHEA:43344)
- [molybdopterin-synthase sulfur-carrier protein]-C-terminal Gly-Gly + ATP + H(+) = [molybdopterin-synthase sulfur-carrier protein]-C-terminal Gly-Gly-AMP + diphosphate (RHEA:43616)
- [TtuB sulfur-carrier protein]-C-terminal Gly-Gly + ATP + H(+) = [TtuB sulfur-carrier protein]-C-terminal Gly-Gly-AMP + diphosphate (RHEA:55168)
- [small archaeal modifier protein]-C-terminal Gly-Gly + ATP + H(+) = [small archaeal modifier protein]-C-terminal Gly-Gly-AMP + diphosphate (RHEA:56100)
